1,2-Dimyristyl-sn-glycerol (cpd16468) in ModelSEED biochemistry

formula C31H60O5, charge 0, mass 512.0; SMILES CCCCCCCCCCCCCC(=O)OC[C@H](CO)OC(=O)CCCCCCCCCCCCC; InChIKey JFBCSFJKETUREV-LJAQVGFWSA-N

Synonyms: (2S)-3-hydroxypropane-1,2-diyl ditetradecanoate; (S)-1,2-dimyristin; (S)-glycerol 1,2-dimyristate; 1,2-Ditetradecanoyl-sn-glycerol; 1,2-di-O-dimyristoyl-sn-glycerol; 1,2-dimyristoyl-sn-glycerol; 1,2-ditetradecanoyl-sn-glycerol; 14:0 DG

KEGG C16667; ChEBI 80651

Formed in:
- Variant-surface-glycoprotein 1,2-dimyristyl-sn-phosphatidylinositol <=> Soluble variant-surface-glycoprotein + 1,2-Dimyristyl-sn-glycerol (rxn11607, EC 4.6.1.14)
- dimyristoylphosphatidylcholine + 1,2-diolein <=> 1,2-Dimyristyl-sn-glycerol + 1,2-(9Z-octadecenoyl)-sn-glycero-3-phosphocholine (rxn54091)
Consumed in:
- ATP + 1,2-Dimyristyl-sn-glycerol <=> ADP + H+ + dimyristoyl phosphatidate (rxn51733)